Organism: Borreliella burgdorferi (strain ATCC 35210 / DSM 4680 / CIP 102532 / B31) (Borrelia burgdorferi)

Member: Acyl carrier protein, gene acpP (BB_0704), UniProt O51647
  Location: Cytoplasm
  Function: Carrier of the growing fatty acid chain in fatty acid biosynthesis.
  Evidence for the pathway: by sequence model

Pathway: fatty acid biosynthesis (lipid metabolism) in Borreliella burgdorferi (strain ATCC 35210 / DSM 4680 / CIP 102532 / B31) (Borrelia burgdorferi).
